Organism: Salmonella heidelberg (strain SL476)

Sub-pathway: D-ribose 5-phosphate from beta-D-ribopyranose
Step 1 of 2: D-ribose pyranase, gene rbsD (SeHA_C4214), UniProt B4TAZ0, EC 5.4.99.62
  beta-D-ribopyranose = beta-D-ribofuranose [RHEA:25432]
  Location: Cytoplasm
  Evidence for the pathway: by sequence model

Pathway: D-ribose degradation (carbohydrate metabolism) in Salmonella heidelberg (strain SL476).
